AGGF1
Organism: Homo sapiens
Identifier: Q8N302
Protein name: Angiogenic factor with G patch and FHA domains 1

Regulation collected from pathway and interaction resources:
1. ATM (Serine-protein kinase ATM) acts on AGGF1 [SPIKE; PMID 17525332]
2. Signalling regulators without a cited paper, each activates AGGF1: DYRK4 [PhosphoNetworks, Wang]
3. GATA1 (Erythroid transcription factor) induces transcription of AGGF1 [DoRothEA-A, ExTRI, GEREDB, HTRI, HTRIdb, NTNU.Curated, SIGNOR, TRRUST, DoRothEA confidence A; PMID 19556247]
4. HIF1A (Hypoxia-inducible factor 1-alpha) regulates transcription of AGGF1 [HTRIdb, JASPAR, PAZAR, DoRothEA confidence C; PMID 19828020]
5. Binding partners, no direction known: BLOC1S6 [HINT, HPRD, SPIKE; PMID 33961781, 16189514]; CCDC85B [HPRD, SPIKE; PMID 16189514]; MAB21L3 [HuRI, IntAct; PMID 31515488, 32296183]; TNFSF12 [HPRD, SPIKE; PMID 14961121, 16189514]

Intercellular roles and location: ecm, intracellular, secreted